Aspartic proteinase MKC7 (MKC7, UniProt P53379)

Organism: Saccharomyces cerevisiae S288C
EC: 3.4.23.41

Regulation:
Aspartic proteinase MKC7 activates (+) Signaling mucin MSB2

Function:
GPI-anchored aspartyl protease; member of the yapsin family of proteases involved in cell wall growth and maintenance; shares functions with Yap3p and Kex2p; MKC7 has a paralog, YPS1, that arose from the whole genome duplication. - Yeast Genome